D-threo-isocitrate(in) + citrate(out) = D-threo-isocitrate(out) + citrate(in)
Rhea reaction RHEA:72471

Left side:
- D-threo-isocitrate [D-threo-isocitrate(3−)] (inside): CHEBI:15562; formula C6H5O7, charge -3; SMILES O=C([O-])C[C@H](C(=O)[O-])[C@@H](O)C(=O)[O-]
- citrate [citrate(3−)] (outside): CHEBI:16947; formula C6H5O7, charge -3; SMILES O=C([O-])CC(O)(CC(=O)[O-])C(=O)[O-]
Right side:
- D-threo-isocitrate [D-threo-isocitrate(3−)] (outside): CHEBI:15562; formula C6H5O7, charge -3; SMILES O=C([O-])C[C@H](C(=O)[O-])[C@@H](O)C(=O)[O-]
- citrate [citrate(3−)] (inside): CHEBI:16947; formula C6H5O7, charge -3; SMILES O=C([O-])CC(O)(CC(=O)[O-])C(=O)[O-]
Reaction SMILES (left to right): O=C([O-])C[C@H](C(=O)[O-])[C@@H](O)C(=O)[O-].O=C([O-])CC(O)(CC(=O)[O-])C(=O)[O-]>>O=C([O-])C[C@H](C(=O)[O-])[C@@H](O)C(=O)[O-].O=C([O-])CC(O)(CC(=O)[O-])C(=O)[O-]
Status: approved, transport across a membrane, chemically balanced.

Enzymes curated in Swiss-Prot (6 proteins, 5 organisms):
- Bos taurus (Bovine): SLC25A1, Tricarboxylate transport protein, mitochondrial (P79110; experimental; PMID:2549027, PMID:2729553)
- Homo sapiens (Human): SLC25A1, Tricarboxylate transport protein, mitochondrial (P53007; experimental; PMID:29031613)
- Rattus norvegicus (Rat): Slc25a1, Tricarboxylate transport protein, mitochondrial (P32089; experimental; PMID:2804096)
- Danio rerio (Zebrafish) (Brachydanio rerio): slc25a1b, Tricarboxylate transport protein B, mitochondrial (F1R4U0; by similarity); slc25a1a, Tricarboxylate transport protein A, mitochondrial (Q6PGY3; by similarity)
- Mus musculus (Mouse): Slc25a1, Tricarboxylate transport protein, mitochondrial (Q8JZU2; by similarity)

Literature: PMID:2804096, PMID:29031613
